Caspase activation via extrinsic apoptotic signalling pathway

Organism: Homo sapiens
Source: Reactome R-HSA-5357769; GO: extrinsic apoptotic signaling pathway (GO:0097191)

Caspases, a family of cysteine proteases, execute apoptotic cell death. Caspases exist as inactive zymogens in cells and undergo a cascade of catalytic activation at the onset of apoptosis. Initiation of apoptosis occurs through either a cell-intrinsic or cell-extrinsic pathway. Extrinsic pathway cell death signals originate at the plasma membrane where:
An extracellular ligand (e.g., FasL) binds to its cell surface transmembrane “death receptor” (e.g., Fas receptor), inducing oligomerization of the receptor (Trauth et al. 1989; Itoh and Nagata 1993; Danial and Korsmeyer 2004). The "death receptors" are specialized cell-surface receptors including Fas/CD95, tumor necrosis factor-alpha (TNF-alpha) receptor 1, and two receptors, DR4 and DR5, that bind to the TNF-alpha related apoptosis-inducing ligand (TRAIL). Ligand binding promotes clustering of proteins that bind to the intracellular domain of the receptor (e.g., FADD, or Fas-associated death domain-containing protein), which then binds to the prodomain of initiator caspases (e.g.caspase-8 or -10) to promote their dimerization and activation. Active caspase-8/-10 can then directly cleave and activate effector caspases, such as caspase-3 or it can cleave Bid, which facilitates mitochondrial cytochrome c release.
Unique group of proteins termed dependence receptors (DpRs) transduce positive (often prosurvival or progrowth) signals when engaged by ligand, but emit proapoptotic signals in the absence of ligand (Goldschneider and Mehlen 2010). DpR family includes p75 neurotrophin receptor (p75NTR), deleted in colon cancer (DCC), and UNC5 homologs, among others. cell-surface membrane receptors.
Evidence (PubMed): 11048727, 7684370, 14744432, 20173780, 2787530

Parent pathway: Apoptosis
Child pathways:
- Ligand-independent caspase activation via DCC
- Ligand-dependent caspase activation

Members (sub-pathways included) (26): APPL1, CASP3, CASP8, CASP9, CD14, CFLAR, DAPK1, DAPK2, DAPK3, DCC, FADD, FAS, FASLG, LY96, MAGED1, RIPK1, TICAM1, TICAM2, TLR4, TNFRSF10A, TNFRSF10B, TNFSF10, TRADD, TRAF2, UNC5A, UNC5B
Molluscum contagiosum virus subtype 1 genes: MC159L
Human herpesvirus 8 strain GK18 genes: ORF71